Organism: Saccharomyces cerevisiae S288C
Source: Gene Ontology annotations (SGD)

Regulated targets (1):
- RHO1 (S000006369), Rho family GTPase RHO1: target of GTPase activator activity, direct assay, PMID 15514049

Protein: LRG1
Regulator gene: S000002399, GTPase-activating protein LRG1
